Possible Homo sapiens genes, matched automatically to the figure's text: NOTUM, LRP5, RNF43, DKK1, ZNRF3, KREMEN1, DVL1, LGR5, AXIN1, APC, CAT, CTNNB1, PORCN

Caption: (A) In the absence of WNT ligands or when the interaction between frizzled (FZD) receptors and low-density lipoprotein receptor-related protein 5 (LRP5) is blocked by dickkopf WNT signaling pathway inhibitor 1 (DKK1), cytosolic catenin beta 1 (CTNNB1; best known as β-catenin) is efficiently phosphorylated and ubiquitinated by the so-called β-catenin destruction complex, resulting in efficient proteasomal degradation. In this scenario, transcription factors from the T cell factor/lymphoid enhancer factor (TCF/LEF) family are maintained in an inactive state upon binding to transcriptional repressors from the Groucho family. Canonical WNT signaling is counteracted by deacylases such as notum, palmitoleoyl-protein carboxylesterase (NOTUM), which limit the secretion of WNT signals. Also, E3 ubiquitin ligases ring finger protein 43 (RNF43) and zinc and ring finger 3 (ZNRF3) suppress WNT signaling by favoring FZD receptor internalization. (B) WNT ligands secreted upon acylation by porcupine O-acyltransferase (PORCN) enable the assembly of an FZD-LRP5 complex that recruits dishevelled segment polarity protein 1 (DVL1) or DVL2 to the cytosolic face of the plasma membrane. This results in inactivation of the β-catenin destruction complex, accumulation of β-catenin in the cytoplasm and nucleus, displacement of Groucho family members from TCF/LEF transcription factors, and consequent activation of specific transcriptional programs. Conversely, binding of members of the R-spondin (RSPO) protein family to leucine-rich repeat-containing G protein-coupled receptors (LGRs) stimulates WNT-driven signal transduction. APC, adenomatous polyposis coli; AXIN1, axin 1; β-TrCP (official name, BTRC), beta-transducin repeat-containing E3 ubiquitin protein ligase; CSNK1A, casein kinase 1 alpha; ER, endoplasmic reticulum; GA, Golgi apparatus; GSK3, glycogen synthase kinase 3; KREMEN1, kringle-containing transmembrane protein 1.
Paper: WNT Signaling in Cancer Immunosurveillance. Lorenzo Galluzzi, et al. Trends Cell Biol. ;29(1):44-65. PMC7001864, F1
Pathway figure: Molecular Control of Canonical WNT Signaling
